MNXR191499: reaction in the MetaNetX namespace

Reaction: hydrogen (1S)-1-[(2S)-2-amino-4-methylpentanamido]ethylphosphonate (MNXM1132209) + a tRNALeu (MNXM90880) = (S)-1-aminoethylphosphonate (MNXM115405) + an L-leucyl-[tRNALeu] (MNXM8390)
Not balanced or not checked.
Compounds:
- hydrogen (1S)-1-[(2S)-2-amino-4-methylpentanamido]ethylphosphonate (MNXM1132209; metacycM:CPD-22778), C8H19N2O4P, charge 0, SMILES CC(C)C[C@H]([NH3+])C(=O)N[C@H](C)P(=O)([O-])O
- a tRNALeu (MNXM90880; metacycM:LEU-tRNAs), C28H34N11O21P3*, charge -3, SMILES [*]OP(=O)([O-])OC[C@H]1O[C@@H](N2C=CC(N)=NC2=O)[C@H](O)[C@@H]1OP(=O)([O-])OC[C@H]1O[C@@H](N2C=CC(N)=NC2=O)[C@H](O)[C@@H]1OP(=O)([O-])OC[C@H]1O[C@@H](N2C=NC3=C(N)N=CN=C32)[C@H](O)[C@@H]1O
- (S)-1-aminoethylphosphonate (MNXM115405; chebi:134098), C2H7NO3P, charge -1, SMILES C[C@@H]([NH3+])P(=O)([O-])[O-]
- an L-leucyl-[tRNALeu] (MNXM8390; metacycM:Charged-LEU-tRNAs), C34H46N12O22P3*, charge -2, SMILES [*]OP(=O)([O-])OC[C@H]1O[C@@H](N2C=CC(N)=NC2=O)[C@H](O)[C@@H]1OP(=O)([O-])OC[C@H]1O[C@@H](N2C=CC(N)=NC2=O)[C@H](O)[C@@H]1OP(=O)([O-])OC[C@H]1O[C@@H](N2C=NC3=C(N)N=CN=C32)[C@H](OC(=O)[C@@H]([NH3+])CC(C)C)[C@@H]1O
EC numbers: 2.3.2

The same reaction in each source database:
- MetaCyc RXN-12011: [(S)-1-aminoethyl]phosphonate + an L-leucyl-[tRNALeu] => hydrogen (1S)-1-[(2S)-2-amino-4-methylpentanamido]ethylphosphonate + a tRNALeu
